Drug group: Adrenergic receptor agonist
KEGG drug group DG01456

## Class
* Cardiovascular agent

## Members
* beta-Adrenergic receptor agonist
* DG01451  beta1-Adrenergic receptor agonist
* DG00204  Amiodarone
* D02910  Amiodarone (USAN/INN)
* D00636  Amiodarone hydrochloride (JP19/USP)  <JP/US>
* DG00216  Dobutamine
* D03879  Dobutamine (USAN/INN)
* D00632  Dobutamine hydrochloride (JP19/USP)  <JP/US>
* D03880  Dobutamine lactobionate (USAN)
* D03881  Dobutamine tartrate (USAN)
* D02614  Denopamine (JAN/INN)  <JP>
* D03195  Butopamine (USAN/INN)
* D04708  Levdobutamine lactobionate (USAN)
* DG01452  beta2-Adrenergic receptor agonist
* DG00222  Dopexamine
* D03891  Dopexamine (USAN/INN)
* D03892  Dopexamine hydrochloride (USAN)
* DG00277  Isoxsuprine
* D08092  Isoxsuprine (INN)
* D01748  Isoxsuprine hydrochloride (JP19/USP)  <JP>
* D08093  Isoxsuprine lactate
* DG01044  Orciprenaline
* D08300  Orciprenaline (INN)
* D00685  Metaproterenol sulfate (USP); Orciprenaline sulfate (JP19)
* D04954  Metaproterenol polistirex (USAN)
* DG01045  Albuterol
* D02147  Albuterol (USP)
* D00683  Albuterol sulfate (USP); Salbutamol sulfate (JP19)  <JP/US>
* DG01046  Terbutaline
* D08570  Terbutaline (INN)
* D00688  Terbutaline sulfate (JP19/USP)  <JP/US>
* DG00451  Fenoterol
* D04157  Fenoterol (USAN/INN)
* D01428  Fenoterol hydrobromide (JAN)  <JP>
* D05730  Rimiterol hydrobromide (USAN)
* DG01047  Hexoprenaline
* D08039  Hexoprenaline (INN)
* D02396  Hexoprenaline sulfate (USAN)
* DG01234  Isoetharine
* D04625  Isoetharine (USP); Isoetarine (INN)
* D02093  Isoetharine hydrochloride (USP)
* D04626  Isoetharine mesylate (USP)
* DG01048  Pirbuterol
* D08387  Pirbuterol (INN)
* D00686  Pirbuterol acetate (USAN)
* D01349  Pirbuterol hydrochloride (JAN/USAN)
* DG01049  Tretoquinol
* D08629  Tretoquinol (INN)
* D01978  Trimetoquinol hydrochloride
* D05037  Trimetoquinol hydrochloride hydrate (JP19)  <JP>
* D03402  Carbuterol hydrochloride (USAN)
* DG01050  Tulobuterol
* D02151  Tulobuterol (JP19/INN)  <JP>
* D01362  Tulobuterol hydrochloride (JP19)  <JP>
* DG01051  Salmeterol
* D05792  Salmeterol (USAN/INN)
* D00687  Salmeterol xinafoate (JAN/USP)  <JP/US>
* DG01052  Formoterol
* D07990  Formoterol (INN)
* D01373  Formoterol fumarate (USP)  <US>
* D05277  Formoterol fumarate hydrate (JP19)  <JP/US>
* DG01053  Clenbuterol
* D07713  Clenbuterol (INN)
* D01360  Clenbuterol hydrochloride (JAN/USP)  <JP>
* DG01054  Reproterol
* D08474  Reproterol (INN)
* D05718  Reproterol hydrochloride (USAN)
* DG01055  Procaterol
* D08424  Procaterol (INN)
* D02404  Procaterol hydrochloride (USAN)
* D05366  Procaterol hydrochloride hydrate (JP19)  <JP>
* DG01056  Bitolterol
* D07534  Bitolterol (INN)
* D00684  Bitolterol mesylate (USAN); Bitolterol mesilate (JAN)
* DG01057  Indacaterol
* D09318  Indacaterol (USAN/INN)
* D09319  Indacaterol maleate (JAN/USAN)  <JP>
* D11009  Indacaterol acetate (JAN)
* DG01058  Olodaterol
* D10145  Olodaterol (USAN/INN)
* D10020  Olodaterol hydrochloride (JAN/USAN)  <US>
* D01635  Methoxyphenamine hydrochloride (JAN)
* DG01060  Bambuterol
* D07377  Bambuterol (INN)
* D07489  Bambuterol hydrochloride
* DG00450  Ritodrine
* D02359  Ritodrine (USAN/INN)
* D01263  Ritodrine hydrochloride (JP19/USP)  <JP>
* DG01233  Arformoterol
* D07463  Arformoterol (INN)
* D02981  Arformoterol tartrate (USAN)  <US>
* DG01235  Levalbuterol
* D08124  Levosalbutamol (INN)
* D02281  Levalbuterol hydrochloride (USP)  <US>
* D04701  Levalbuterol sulfate (USAN)
* D04703  Levalbuterol tartrate (USAN)  <US>
* DG01232  Abediterol
* D10219  Abediterol (USAN/INN)
* D10220  Abediterol napadisylate (USAN)
* DG01236  Vilanterol
* D09696  Vilanterol (USAN/INN)
* D09697  Vilanterol trifenatate (JAN/USAN)
* D01589  Mabuterol hydrochloride (JAN)
* D01835  Clorprenaline hydrochloride (JAN/USAN)
* D03587  Colterol mesylate (USAN)
* D05476  Picumeterol fumarate (USAN)
* D05691  Ractopamine hydrochloride (USP)
* D05832  Sibenadet hydrochloride (USAN)
* D06374  Zinterol hydrochloride (USAN)
* D08945  Milveterol hydrochloride (USAN)
* DG01453  beta3-Adrenergic receptor agonist
* D10533  Umeclidinium bromide and vilanterol  <JP/US>
* D09535  Mirabegron (JAN/USAN/INN)  <JP/US>
* DG01237  Amibegron
* D08850  Amibegron (USAN/INN)
* D08851  Amibegron hydrochloride (USAN)
* D02702  Talibegron hydrochloride (USAN)
* D05879  Solabegron hydrochloride (USAN)
* D09344  Fasobegron (INN)
* D09732  Ritobegron ethyl hydrochloride (JAN)
* DG00211  Isoprenaline
* D08090  Isoprenaline (INN)
* D01390  Isoproterenol hydrochloride (USP); dl-Isoprenaline hydrochloride (JAN)  <JP/US>
* D02066  Isoproterenol sulfate (USP); Isoprenaline sulfate (JAN)
* D02150  l-Isoprenaline hydrochloride (JP19)  <JP>
* D05606  Prenalterol hydrochloride (USAN)
* D02976  Arbutamine hydrochloride (USAN)
* D03502  Cimaterol (USAN/INN)
* alpha-Adrenergic receptor agonist
* DG01448  alpha1-Adrenergic receptor agonist
* DG00214  Norfenefrine
* D08286  Norfenefrine (INN)
* D01405  Norfenefrine hydrochloride (JAN)
* DG00215  Phenylephrine
* D08365  Phenylephrine (INN)
* D00511  Phenylephrine hydrochloride (JP19/USP)  <JP/US>
* D08366  Phenylephrine tartrate
* D08966  Phenylephrine bitartrate (USP)
* DG00219  Methoxamine
* D08201  Methoxamine (BAN)
* D01020  Methoxamine hydrochloride (JAN)
* DG00224  Midodrine
* D08220  Midodrine (INN)
* D01307  Midodrine hydrochloride (JP19/USP)  <JP/US>
* DG01029  Oxymetazoline
* D08322  Oxymetazoline (INN)
* D01022  Oxymetazoline hydrochloride (JAN/USP)  <JP/US>
* DG01030  Tetryzoline
* D08578  Tetryzoline (INN)
* D00756  Tetrahydrozoline nitrate (JAN)
* D01023  Tetrahydrozoline hydrochloride (JAN/USP)
* DG01032  Naphazoline
* D08253  Naphazoline (INN)
* D00743  Naphazoline hydrochloride (JP19/USP)
* D01021  Naphazoline nitrate (JP19)  <JP>
* DG00016  Adrenalone
* D02774  Adrenalone (USAN/INN)
* D07560  Adrenalone hydrochloride
* D02901  Amidephrine mesylate (USAN); Amidefrine mesilate (INN)
* D06394  Dabuzalgron hydrochloride (USAN)
* D09784  Garomefrine hydrochloride (JAN)
* DG01449  alpha2-Adrenergic receptor agonist
* DG00926  Dexmedetomidine
* D00514  Dexmedetomidine (USAN/INN)
* D01205  Dexmedetomidine hydrochloride (JAN/USP)  <JP/US>
* DG01001  Lofexidine
* D08141  Lofexidine (INN)
* D04765  Lofexidine hydrochloride (USAN)  <US>
* DG00248  Methyldopa (levorotatory)
* D08205  Methyldopa (INN)
* D00405  Methyldopa (USP); Methyldopa hydrate (JP19)  <JP/US>
* DG00249  Clonidine
* D00281  Clonidine (JAN/USP/INN)  <US>
* D00604  Clonidine hydrochloride (JP19/USP)  <JP/US>
* DG00250  Guanfacine
* D08031  Guanfacine (INN)
* D00606  Guanfacine hydrochloride (JAN/USP)  <JP/US>
* DG00442  Brimonidine
* D07540  Brimonidine (INN)
* D02076  Brimonidine tartrate (JAN/USAN)  <JP/US>
* DG00773  Tizanidine
* D08611  Tizanidine (INN)
* D00776  Tizanidine hydrochloride (JP19/USP)  <JP/US>
* DG01130  Apraclonidine
* D07461  Apraclonidine (INN)
* D01008  Apraclonidine hydrochloride (JAN/USP)  <JP/US>
* DG01318  Detomidine
* D07795  Detomidine (INN)
* D03702  Detomidine hydrochloride (USAN)
* DG01320  Medetomidine
* D08165  Medetomidine (INN)
* D04883  Medetomidine hydrochloride (USAN)
* DG01321  Xylazine
* D08683  Xylazine (USP/INN)
* D06344  Xylazine hydrochloride (USP)
* D02388  Levonordefrin (USP); Corbadrine (INN)
* D08487  Romifidine (INN)
* DG00217  Oxedrine
* D07148  Oxedrine (BAN)
* D08308  Oxedrine tartrate
* D08309  Oxedrine hydrochloride
* DG00218  Metaraminol
* D08192  Metaraminol (INN)
* D01019  Metaraminol bitartrate (JAN/USP)
* DG03315  Dibutepinephrine
* D12934  Dibutepinephrine (USAN/INN)
* D12935  Dibutepinephrine hydrochloride (USAN)
* D00607  Guanadrel sulfate (USAN)
* Norepinephrine
* D00076  Noradrenaline (JP19); Norepinephrine (INN)  <JP>
* D05206  Norepinephrine bitartrate (USP)  <US>
* D08284  Norepinephrine hydrochoride
* D09794  Norepinephrine hydrochloride (JAN)
* Epinephrine
* D00095  Epinephrine (USP/INN); Adrenaline (JP19)  <JP/US>
* D00996  Epinephrine hydrochloride (JAN)
* D02149  Epinephrine bitartrate (USP); Adrenaline bitartrate (JAN)  <US>
* Ephedrine
* D00124  Ephedrine (USP)
* D01386  Ephedrine hydrochloride (JP19/USP)  <JP>
* D04018  Ephedrine sulfate (USP)  <US>
* Dronedarone
* D02537  Dronedarone (INN)
* D03914  Dronedarone hydrochloride (USP)  <US>
* Phenylpropanolamine
* D08368  Phenylpropanolamine (INN)
* D01224  Phenylpropanolamine hydrochloride (JAN/USP)
* D05466  Phenylpropanolamine polistirex (USAN)
* Pseudoephedrine
* D08449  Pseudoephedrine (INN)
* D00485  Pseudoephedrine hydrochloride (USP)
* D05648  Pseudoephedrine polistirex (USAN)
* D05649  Pseudoephedrine sulfate (USP)
* Dipivefrine
* D02349  Dipivefrin (USAN); Dipivefrine (INN)
* D01017  Dipivefrin hydrochloride (USP); Dipivefrine hydrochloride (JAN)
* Methylephedrine
* D08206  Methylephedrine (BAN)
* D01952  L-Methylephedrine hydrochloride (JAN)
* D02109  dl-Methylephedrine hydrochloride (JP19)  <JP>
* D09842  dl-Methylephedrine saccharinate (JAN)
